Causal activity model. Organism: Danio rerio.

1. acyltransferase activity, transferring groups other than amino-acyl groups, enabled by zdhhc3a [PMID 28167757]

2. acyltransferase activity, transferring groups other than amino-acyl groups, enabled by zdhhc7 [PMID 28167757]

Gene products: zdhhc3a, zdhhc7

Model: enabled by zdhhc3a Drer